Host-Genome Similarity Characterizes the Adaption of SARS-CoV-2 to Humans
Host-Genome Similarity Characterizes the Adaption of SARS-CoV-2 to Humans. Weitao Sun. Biomolecules. 2022 Jul;12(7):972. PMC9312508, F10

SARS-CoV induced immune response in host cells. Host cell detect virus invasion mainly by TLRs and RIG1-/MDA5 and lead to type I IFN signaling pathway. The receptor IFNAR senses type I IFN and leads to the JAK1-STAT signaling pathway, which expresses antiviral proteins and bring neighboring cell into anti-virus state. The ORF6 suppresses type I IFN expression by inhibiting translocation of STAT1+STAT2+IRF9 complex into nucleus. The ORF 6, 3b, N, and 8b/ab also inhibit the expression of type I IFN by blocking IRF3/7.

Text mining of the figure suggests these Homo sapiens genes: MYD88, TLR7, TLR3, MAVS, TRAF3, TRAF6, TANK, TBK1, JAK1, TYK2, STAT2
